cysteinyl-tRNA synthetase (Cysteine--tRNA ligase, cysS, UniProt Q02KT6)

Organism: Pseudomonas aeruginosa UCBPP-PA14
EC: 6.1.1.16

Reactions catalysed
L-Cysteine + tRNA(Cys) + Adenosine triphosphate + Hydrogen Ion => Pyrophosphate + Adenosine monophosphate + L-Cysteinyl-tRNA(Cys)